iNOS: A Potential Therapeutic Target for Malignant Glioma
iNOS: A Potential Therapeutic Target for Malignant Glioma. A. Jahani-Asl, et al. Curr Mol Med. ;13(8):1241-1249. PMC4266467, F1

(A). STAT3-iNOS signaling regulates EGFRvIII-mediated glial transformation. In EGFRvIII-expressing astrocytes, endogenous STAT3 occupies the promoter of the iNOS gene to regulate its transcription. STAT3 induces the expression of a reporter gene driven by the iNOS promoter, and mutation of a conserved STAT3 binding site within the iNOS promoter blocks the STAT3-induced expression of the reporter gene. The downstream signaling mechanisms by which iNOS regulates tumorigenesis remain to be studied. Here, we propose upregulation of cytokines such as IL8 and COX2, or changes in cell cycle kinetics as potential mechanism by which iNOS may regulate tumorigenesis. (B) Pharmacological inhibition of iNOS pathway or knockdown (KD) of iNOS by RNA interference (RNAi) suppresses tumor growth in vivo. The selective iNOS inhibitors 1400W and S-MIU and the NO scavenger c-PTIO reduce the population growth of EGFRvIII-expressing astrocytes. Knockdown of iNOS by RNA interference (Si-RNA) also reduces the population growth of these cells. iNOS knockdown EGFRvIII-expressing astrocytes fail to produce tumors or produce much smaller tumors than control EGFRvIII-expressing astrocytes. iNOS inhibition may therefore have potential therapeutic value in the treatment of glioblastoma.

Text mining of the figure suggests these Homo sapiens genes: EGF, EGFR, STAT3, MT-CO2
Text mining of the figure suggests these Mus musculus genes: Egf, Egfr, Stat3, mt-Co2
